Receptor: ATP5B
Organism: Homo sapiens

Ligands in cell-cell communication lists:
APOA1 (Apolipoprotein A-I): listed by NicheNet v1; predicted
COPA (Coatomer subunit alpha): listed by NicheNet v1; predicted
GPI (Glucose-6-phosphate isomerase): listed by NicheNet v1; predicted
PKD1 (Polycystin-1): listed by NicheNet v1; predicted